Ozone (part 9 of 46)
Homo sapiens, Comparative Toxicogenomics Database, MeSH D010126

- [Volatile Organic Compounds co-treated with Ozone] results in decreased expression of COL5A2 mRNA (PMID 32699268)
- [Air Pollutants results in increased abundance of Ozone] which affects the expression of COL7A1 mRNA (PMID 35430440)
- [Air Pollutants results in increased abundance of Ozone] which affects the expression of COMMD2 mRNA (PMID 35430440)
- [Air Pollutants results in increased abundance of Ozone] which affects the expression of COMMD9 mRNA (PMID 35430440)
- [Acrolein co-treated with methacrylaldehyde co-treated with alpha-pinene co-treated with Ozone] results in increased oxidation of COPA mRNA (PMID 32699268)
- [Air Pollutants results in increased abundance of [Acrolein co-treated with methacrylaldehyde co-treated with alpha-pinene co-treated with Ozone]] which results in increased oxidation of COPA mRNA (PMID 32699268)
- [Volatile Organic Compounds co-treated with Ozone] results in increased oxidation of COPA mRNA (PMID 32699268)
- [Air Pollutants results in increased abundance of Ozone] which affects the expression of COPB2 mRNA (PMID 35430440)
- [Acrolein co-treated with methacrylaldehyde co-treated with alpha-pinene co-treated with Ozone] results in increased oxidation of COPG2 mRNA (PMID 32699268)
- [Air Pollutants results in increased abundance of [Acrolein co-treated with methacrylaldehyde co-treated with alpha-pinene co-treated with Ozone]] which results in increased oxidation of COPG2 mRNA (PMID 32699268)
- [Volatile Organic Compounds co-treated with Ozone] results in increased oxidation of COPG2 mRNA (PMID 32699268)
- [Air Pollutants results in increased abundance of Ozone] which affects the expression of COPS2 mRNA (PMID 35430440)
- [Acrolein co-treated with methacrylaldehyde co-treated with alpha-pinene co-treated with Ozone] results in increased oxidation of COPS4 mRNA (PMID 32699268)
- [Air Pollutants results in increased abundance of [Acrolein co-treated with methacrylaldehyde co-treated with alpha-pinene co-treated with Ozone]] which results in increased oxidation of COPS4 mRNA (PMID 32699268)
- [Air Pollutants results in increased abundance of Ozone] which affects the expression of COPS4 mRNA (PMID 35430440)
- [Volatile Organic Compounds co-treated with Ozone] results in increased oxidation of COPS4 mRNA (PMID 32699268)
- [Air Pollutants results in increased abundance of Ozone] which affects the expression of COPS5 mRNA (PMID 35430440)
- [Air Pollutants results in increased abundance of Ozone] which affects the expression of COPS7B mRNA (PMID 35430440)
- [Air Pollutants results in increased abundance of Ozone] which affects the methylation of COPS9 gene (PMID 35835166)
- [Acrolein co-treated with methacrylaldehyde co-treated with alpha-pinene co-treated with Ozone] results in increased oxidation of COPZ1 mRNA (PMID 32699268)
- [Air Pollutants results in increased abundance of [Acrolein co-treated with methacrylaldehyde co-treated with alpha-pinene co-treated with Ozone]] which results in increased oxidation of COPZ1 mRNA (PMID 32699268)
- [Air Pollutants results in increased abundance of Ozone] which affects the expression of COPZ1 mRNA (PMID 35430440)
- [Volatile Organic Compounds co-treated with Ozone] results in increased oxidation of COPZ1 mRNA (PMID 32699268)
- [Air Pollutants results in increased abundance of Ozone] which affects the expression of COQ4 mRNA (PMID 35430440)
- [[Ozone results in increased oxidation of dimethylselenide] which results in decreased expression of CORO1A-AS1 mRNA] which results in decreased expression of CORO1A mRNA (PMID 33656867)
- [Ozone results in increased oxidation of dimethylselenide] which results in decreased expression of CORO1A-AS1 mRNA (PMID 33656867)
- [Acrolein co-treated with methacrylaldehyde co-treated with alpha-pinene co-treated with Ozone] results in increased expression of CORO1C mRNA (PMID 32699268)
- [Air Pollutants results in increased abundance of [Acrolein co-treated with methacrylaldehyde co-treated with alpha-pinene co-treated with Ozone]] which results in increased expression of CORO1C mRNA (PMID 32699268)
- [Volatile Organic Compounds co-treated with Ozone] results in increased expression of CORO1C mRNA (PMID 32699268)
- [Air Pollutants results in increased abundance of Ozone] which affects the expression of CORO2A mRNA (PMID 35430440)
- [Air Pollutants results in increased abundance of Ozone] which affects the expression of CORO6 mRNA (PMID 35430440)
- [Acrolein co-treated with methacrylaldehyde co-treated with alpha-pinene co-treated with Ozone] results in increased expression of CORO7 mRNA (PMID 32699268)
- [Air Pollutants results in increased abundance of [Acrolein co-treated with methacrylaldehyde co-treated with alpha-pinene co-treated with Ozone]] which results in increased expression of CORO7 mRNA (PMID 32699268)
- [Air Pollutants results in increased abundance of Ozone] which affects the expression of CORO7 mRNA (PMID 35430440)
- [Volatile Organic Compounds co-treated with Ozone] results in increased expression of CORO7 mRNA (PMID 32699268)
- [Air Pollutants results in increased abundance of Ozone] which affects the expression of CORO7-PAM16 mRNA (PMID 35430440)
- [Air Pollutants results in increased abundance of Ozone] which affects the expression of COX11 mRNA (PMID 35430440)
- [Air Pollutants results in increased abundance of Ozone] which affects the expression of COX18 mRNA (PMID 35430440)
- [Acrolein co-treated with methacrylaldehyde co-treated with alpha-pinene co-treated with Ozone] results in increased oxidation of COX7B mRNA (PMID 32699268)
- [Air Pollutants results in increased abundance of [Acrolein co-treated with methacrylaldehyde co-treated with alpha-pinene co-treated with Ozone]] which results in increased oxidation of COX7B mRNA (PMID 32699268)
- [Air Pollutants results in increased abundance of Ozone] which affects the expression of COX7B mRNA (PMID 35430440)
- [Volatile Organic Compounds co-treated with Ozone] results in increased oxidation of COX7B mRNA (PMID 32699268)
- [Air Pollutants results in increased abundance of Ozone] which affects the expression of COXFA4 mRNA (PMID 35430440)
- [Air Pollutants results in increased abundance of Ozone] which affects the expression of CPEB2 mRNA (PMID 35430440)
- [Acrolein co-treated with methacrylaldehyde co-treated with alpha-pinene co-treated with Ozone] results in increased oxidation of CPEB4 mRNA (PMID 32699268)
- [Air Pollutants results in increased abundance of [Acrolein co-treated with methacrylaldehyde co-treated with alpha-pinene co-treated with Ozone]] which results in increased oxidation of CPEB4 mRNA (PMID 32699268)
- [Volatile Organic Compounds co-treated with Ozone] results in increased oxidation of CPEB4 mRNA (PMID 32699268)
- [Acrolein co-treated with methacrylaldehyde co-treated with alpha-pinene co-treated with Ozone] results in decreased expression of CPLANE1 mRNA (PMID 32699268)
- [Air Pollutants results in increased abundance of [Acrolein co-treated with methacrylaldehyde co-treated with alpha-pinene co-treated with Ozone]] which results in decreased expression of CPLANE1 mRNA (PMID 32699268)
- [Volatile Organic Compounds co-treated with Ozone] results in decreased expression of CPLANE1 mRNA (PMID 32699268)
- [Air Pollutants results in increased abundance of Ozone] which affects the expression of CPQ mRNA (PMID 35430440)
- [Acrolein co-treated with methacrylaldehyde co-treated with alpha-pinene co-treated with Ozone] results in increased oxidation of CPS1 mRNA (PMID 32699268)
- [Air Pollutants results in increased abundance of [Acrolein co-treated with methacrylaldehyde co-treated with alpha-pinene co-treated with Ozone]] which results in increased oxidation of CPS1 mRNA (PMID 32699268)
- [Volatile Organic Compounds co-treated with Ozone] results in increased oxidation of CPS1 mRNA (PMID 32699268)
- [Air Pollutants results in increased abundance of Ozone] which affects the expression of CPSF3 mRNA (PMID 35430440)
- [Acrolein co-treated with methacrylaldehyde co-treated with alpha-pinene co-treated with Ozone] results in decreased expression of CPT1B mRNA (PMID 32699268)
- [Air Pollutants results in increased abundance of [Acrolein co-treated with methacrylaldehyde co-treated with alpha-pinene co-treated with Ozone]] which results in decreased expression of CPT1B mRNA (PMID 32699268)
- [Air Pollutants results in increased abundance of Ozone] which affects the expression of CPT1B mRNA (PMID 35430440)
- [Volatile Organic Compounds co-treated with Ozone] results in decreased expression of CPT1B mRNA (PMID 32699268)
- [Acrolein co-treated with methacrylaldehyde co-treated with alpha-pinene co-treated with Ozone] results in increased oxidation of CRACD mRNA (PMID 32699268)
- [Air Pollutants results in increased abundance of [Acrolein co-treated with methacrylaldehyde co-treated with alpha-pinene co-treated with Ozone]] which results in increased oxidation of CRACD mRNA (PMID 32699268)
- [Volatile Organic Compounds co-treated with Ozone] results in increased oxidation of CRACD mRNA (PMID 32699268)
- [Air Pollutants results in increased abundance of Ozone] which affects the expression of CRADD mRNA (PMID 35430440)
- [Acrolein co-treated with methacrylaldehyde co-treated with Ozone] results in increased expression of CRAMP1 mRNA (PMID 32845096)
- [Air Pollutants results in increased abundance of Ozone] which affects the expression of CRBN mRNA (PMID 35430440)
- [Acrolein co-treated with methacrylaldehyde co-treated with alpha-pinene co-treated with Ozone] results in increased oxidation of CREB1 mRNA (PMID 32699268)
- [Air Pollutants results in increased abundance of [Acrolein co-treated with methacrylaldehyde co-treated with alpha-pinene co-treated with Ozone]] which results in increased oxidation of CREB1 mRNA (PMID 32699268)
- [Volatile Organic Compounds co-treated with Ozone] results in increased oxidation of CREB1 mRNA (PMID 32699268)
- [Aripiprazole co-treated with Ozone] results in increased expression of CREB5 mRNA (PMID 31476115)
- [Acrolein co-treated with methacrylaldehyde co-treated with alpha-pinene co-treated with Ozone] results in increased expression of CRELD2 mRNA (PMID 32699268)
- [Acrolein co-treated with methacrylaldehyde co-treated with Ozone] results in increased expression of CRELD2 mRNA (PMID 32845096)
- [Air Pollutants results in increased abundance of [Acrolein co-treated with methacrylaldehyde co-treated with alpha-pinene co-treated with Ozone]] which results in increased expression of CRELD2 mRNA (PMID 32699268)
- [Volatile Organic Compounds co-treated with Ozone] results in increased expression of CRELD2 mRNA (PMID 32699268)
- [Air Pollutants results in increased abundance of Ozone] which affects the expression of CREM mRNA (PMID 35430440)
- [Acrolein co-treated with methacrylaldehyde co-treated with Ozone] results in increased expression of CRKL mRNA (PMID 32845096)
- [Acrolein co-treated with methacrylaldehyde co-treated with alpha-pinene co-treated with Ozone] results in increased oxidation of CRLS1 mRNA (PMID 32699268)
- [Air Pollutants results in increased abundance of [Acrolein co-treated with methacrylaldehyde co-treated with alpha-pinene co-treated with Ozone]] which results in increased oxidation of CRLS1 mRNA (PMID 32699268)
- [Volatile Organic Compounds co-treated with Ozone] results in increased oxidation of CRLS1 mRNA (PMID 32699268)
- [Air Pollutants results in increased abundance of Ozone] which affects the expression of CRNKL1 mRNA (PMID 35430440)
- [Air Pollutants results in increased abundance of Ozone] which affects the expression of CRTAP mRNA (PMID 35430440)
- [Acrolein co-treated with methacrylaldehyde co-treated with alpha-pinene co-treated with Ozone] results in increased expression of CRY1 mRNA (PMID 32699268)
- [Air Pollutants results in increased abundance of [Acrolein co-treated with methacrylaldehyde co-treated with alpha-pinene co-treated with Ozone]] which results in increased expression of CRY1 mRNA (PMID 32699268)
- [Volatile Organic Compounds co-treated with Ozone] results in increased expression of CRY1 mRNA (PMID 32699268)
- [Air Pollutants results in increased abundance of Ozone] which affects the expression of CRYZL1 mRNA (PMID 35430440)
- [Acrolein co-treated with methacrylaldehyde co-treated with Ozone] results in increased oxidation of CS mRNA (PMID 32845096)
- [Air Pollutants results in increased abundance of Ozone] which affects the expression of CSAD mRNA (PMID 35430440)
- [Air Pollutants results in increased abundance of Ozone] which affects the expression of CSE1L mRNA (PMID 35430440)
- [Aripiprazole co-treated with Ozone] results in increased expression of CSF1 mRNA (PMID 31476115)
- [Aripiprazole co-treated with Ozone] results in increased expression of CSF2 mRNA (PMID 31476115)
- [Air Pollutants results in increased abundance of Ozone] which affects the expression of CSF2RA mRNA (PMID 35430440)
- [Aripiprazole co-treated with Ozone] results in increased expression of CSF3 mRNA (PMID 31476115)
- [Air Pollutants results in increased abundance of Ozone] which affects the expression of CSF3R mRNA (PMID 35430440)
- [Air Pollutants results in increased abundance of Ozone] which affects the expression of CSNK1D mRNA (PMID 35430440)
- [Air Pollutants results in increased abundance of Ozone] which affects the expression of CSNK1G1 mRNA (PMID 35430440)
- [Air Pollutants results in increased abundance of Ozone] which affects the expression of CSNK1G2 mRNA (PMID 35430440)
- [Acrolein co-treated with methacrylaldehyde co-treated with alpha-pinene co-treated with Ozone] results in increased expression of CSNK1G3 mRNA (PMID 32699268)
- [Air Pollutants results in increased abundance of [Acrolein co-treated with methacrylaldehyde co-treated with alpha-pinene co-treated with Ozone]] which results in increased expression of CSNK1G3 mRNA (PMID 32699268)
- [Volatile Organic Compounds co-treated with Ozone] results in increased expression of CSNK1G3 mRNA (PMID 32699268)
- [Acrolein co-treated with methacrylaldehyde co-treated with alpha-pinene co-treated with Ozone] results in increased oxidation of CSNK2A1 mRNA (PMID 32699268)
- [Air Pollutants results in increased abundance of [Acrolein co-treated with methacrylaldehyde co-treated with alpha-pinene co-treated with Ozone]] which results in increased oxidation of CSNK2A1 mRNA (PMID 32699268)
- [Air Pollutants results in increased abundance of Ozone] which affects the expression of CSNK2A1 mRNA (PMID 35430440)
- [Volatile Organic Compounds co-treated with Ozone] results in increased oxidation of CSNK2A1 mRNA (PMID 32699268)
- [Air Pollutants results in increased abundance of Ozone] which affects the expression of CSNK2A2 mRNA (PMID 35430440)
- [Acrolein co-treated with methacrylaldehyde co-treated with alpha-pinene co-treated with Ozone] results in decreased expression of and results in increased oxidation of CSRNP1 mRNA (PMID 32699268)
- [Acrolein co-treated with methacrylaldehyde co-treated with Ozone] results in increased oxidation of CSRNP1 mRNA (PMID 32845096)
- [Air Pollutants results in increased abundance of [Acrolein co-treated with methacrylaldehyde co-treated with alpha-pinene co-treated with Ozone]] which results in decreased expression of and results in increased oxidation of CSRNP1 mRNA (PMID 32699268)
- [Air Pollutants results in increased abundance of Ozone] which affects the expression of CSRNP1 mRNA (PMID 35430440)
- [Volatile Organic Compounds co-treated with Ozone] results in decreased expression of and results in increased oxidation of CSRNP1 mRNA (PMID 32699268)
- [Acrolein co-treated with methacrylaldehyde co-treated with alpha-pinene co-treated with Ozone] results in decreased expression of CSRP1 mRNA (PMID 32699268)
- [Air Pollutants results in increased abundance of [Acrolein co-treated with methacrylaldehyde co-treated with alpha-pinene co-treated with Ozone]] which results in decreased expression of CSRP1 mRNA (PMID 32699268)
- [Volatile Organic Compounds co-treated with Ozone] results in decreased expression of CSRP1 mRNA (PMID 32699268)
- [Ozone results in increased oxidation of dimethylselenide] which results in increased expression of CSRP3-AS1 mRNA (PMID 33656867)
- [[Ozone results in increased oxidation of dimethylselenide] which results in increased expression of CSRP3-AS1 mRNA] which results in increased expression of E2F8 mRNA (PMID 33656867)
- [Air Pollutants results in increased abundance of Ozone] which affects the expression of CSTA mRNA (PMID 35430440)
- [Acrolein co-treated with methacrylaldehyde co-treated with alpha-pinene co-treated with Ozone] results in increased oxidation of CSTF1 mRNA (PMID 32699268)
- [Air Pollutants results in increased abundance of [Acrolein co-treated with methacrylaldehyde co-treated with alpha-pinene co-treated with Ozone]] which results in increased oxidation of CSTF1 mRNA (PMID 32699268)
- [Volatile Organic Compounds co-treated with Ozone] results in increased oxidation of CSTF1 mRNA (PMID 32699268)
- [Air Pollutants results in increased abundance of Ozone] which affects the expression of CSTF2T mRNA (PMID 35430440)
- [Acrolein co-treated with methacrylaldehyde co-treated with alpha-pinene co-treated with Ozone] results in increased oxidation of CSTPP1 mRNA (PMID 32699268)
- [Air Pollutants results in increased abundance of [Acrolein co-treated with methacrylaldehyde co-treated with alpha-pinene co-treated with Ozone]] which results in increased oxidation of CSTPP1 mRNA (PMID 32699268)
- [Volatile Organic Compounds co-treated with Ozone] results in increased oxidation of CSTPP1 mRNA (PMID 32699268)
- [Aripiprazole co-treated with Ozone] results in increased expression of CTAG1B mRNA (PMID 31476115)
- [Acrolein co-treated with methacrylaldehyde co-treated with alpha-pinene co-treated with Ozone] results in increased oxidation of CTBP1 mRNA (PMID 32699268)
- [Acrolein co-treated with methacrylaldehyde co-treated with Ozone] results in increased oxidation of CTBP1 mRNA (PMID 32845096)
- [Air Pollutants results in increased abundance of [Acrolein co-treated with methacrylaldehyde co-treated with alpha-pinene co-treated with Ozone]] which results in increased oxidation of CTBP1 mRNA (PMID 32699268)
- [Air Pollutants results in increased abundance of Ozone] which affects the expression of CTBP1 mRNA (PMID 35430440)
- [Volatile Organic Compounds co-treated with Ozone] results in increased oxidation of CTBP1 mRNA (PMID 32699268)
- [Air Pollutants results in increased abundance of Ozone] which affects the expression of CTBP2 mRNA (PMID 35430440)
- [Acrolein co-treated with methacrylaldehyde co-treated with alpha-pinene co-treated with Ozone] results in decreased expression of CTC1 mRNA (PMID 32699268)
- [Air Pollutants results in increased abundance of [Acrolein co-treated with methacrylaldehyde co-treated with alpha-pinene co-treated with Ozone]] which results in decreased expression of CTC1 mRNA (PMID 32699268)
- [Volatile Organic Compounds co-treated with Ozone] results in decreased expression of CTC1 mRNA (PMID 32699268)
- [Acrolein co-treated with methacrylaldehyde co-treated with alpha-pinene co-treated with Ozone] results in decreased expression of CTCF mRNA (PMID 32699268)
- [Air Pollutants results in increased abundance of [Acrolein co-treated with methacrylaldehyde co-treated with alpha-pinene co-treated with Ozone]] which results in decreased expression of CTCF mRNA (PMID 32699268)
- [Air Pollutants results in increased abundance of Ozone] which affects the expression of CTCF mRNA (PMID 35430440)
- [Volatile Organic Compounds co-treated with Ozone] results in decreased expression of CTCF mRNA (PMID 32699268)
- [Air Pollutants results in increased abundance of Ozone] which affects the expression of CTDNEP1 mRNA (PMID 35430440)
- [Air Pollutants results in increased abundance of Ozone] which affects the expression of CTDP1 mRNA (PMID 35430440)
- [Acrolein co-treated with methacrylaldehyde co-treated with alpha-pinene co-treated with Ozone] results in increased oxidation of CTDSP1 mRNA (PMID 32699268)
- [Air Pollutants results in increased abundance of [Acrolein co-treated with methacrylaldehyde co-treated with alpha-pinene co-treated with Ozone]] which results in increased oxidation of CTDSP1 mRNA (PMID 32699268)
- [Volatile Organic Compounds co-treated with Ozone] results in increased oxidation of CTDSP1 mRNA (PMID 32699268)
- [Acrolein co-treated with methacrylaldehyde co-treated with Ozone] results in increased oxidation of CTDSP2 mRNA (PMID 32845096)
- [Acrolein co-treated with methacrylaldehyde co-treated with alpha-pinene co-treated with Ozone] results in increased expression of and results in increased oxidation of CTNNA1 mRNA (PMID 32699268)
- [Acrolein co-treated with methacrylaldehyde co-treated with Ozone] results in increased expression of CTNNA1 mRNA (PMID 32845096)
- [Air Pollutants results in increased abundance of [Acrolein co-treated with methacrylaldehyde co-treated with alpha-pinene co-treated with Ozone]] which results in increased expression of and results in increased oxidation of CTNNA1 mRNA (PMID 32699268)
- [Volatile Organic Compounds co-treated with Ozone] results in increased expression of and results in increased oxidation of CTNNA1 mRNA (PMID 32699268)
- [Acrolein co-treated with methacrylaldehyde co-treated with alpha-pinene co-treated with Ozone] results in increased oxidation of CTNNAL1 mRNA (PMID 32699268)
- [Air Pollutants results in increased abundance of [Acrolein co-treated with methacrylaldehyde co-treated with alpha-pinene co-treated with Ozone]] which results in increased oxidation of CTNNAL1 mRNA (PMID 32699268)
- [Air Pollutants results in increased abundance of Ozone] which results in decreased expression of CTNNAL1 mRNA (PMID 29791759)
- [Air Pollutants results in increased abundance of Ozone] which results in decreased expression of CTNNAL1 protein (PMID 29791759)
- CTNNAL1 protein inhibits the reaction [[Air Pollutants results in increased abundance of Ozone] which results in increased expression of TGFB1 protein] (PMID 29791759)
- CTNNAL1 protein inhibits the reaction [[Air Pollutants results in increased abundance of Ozone] which results in increased expression of TWIST1 mRNA] (PMID 29791759)
- [Volatile Organic Compounds co-treated with Ozone] results in increased oxidation of CTNNAL1 mRNA (PMID 32699268)
- [Acrolein co-treated with methacrylaldehyde co-treated with alpha-pinene co-treated with Ozone] affects the expression of and affects the oxidation of CTNNB1 mRNA (PMID 32699268)
- [Acrolein co-treated with methacrylaldehyde co-treated with Ozone] results in increased oxidation of CTNNB1 mRNA (PMID 32845096)
- [Air Pollutants results in increased abundance of [Acrolein co-treated with methacrylaldehyde co-treated with alpha-pinene co-treated with Ozone]] which affects the expression of and affects the oxidation of CTNNB1 mRNA (PMID 32699268)
- [Volatile Organic Compounds co-treated with Ozone] affects the expression of and affects the oxidation of CTNNB1 mRNA (PMID 32699268)
- [Acrolein co-treated with methacrylaldehyde co-treated with alpha-pinene co-treated with Ozone] results in increased expression of and results in increased oxidation of CTNND1 mRNA (PMID 32699268)
- [Air Pollutants results in increased abundance of [Acrolein co-treated with methacrylaldehyde co-treated with alpha-pinene co-treated with Ozone]] which results in increased expression of and results in increased oxidation of CTNND1 mRNA (PMID 32699268)
- [Volatile Organic Compounds co-treated with Ozone] results in increased expression of and results in increased oxidation of CTNND1 mRNA (PMID 32699268)
- [Acrolein co-treated with methacrylaldehyde co-treated with alpha-pinene co-treated with Ozone] results in decreased expression of and results in increased oxidation of CTPS1 mRNA (PMID 32699268)
- [Air Pollutants results in increased abundance of [Acrolein co-treated with methacrylaldehyde co-treated with alpha-pinene co-treated with Ozone]] which results in decreased expression of and results in increased oxidation of CTPS1 mRNA (PMID 32699268)
- [Volatile Organic Compounds co-treated with Ozone] results in decreased expression of and results in increased oxidation of CTPS1 mRNA (PMID 32699268)
- [Air Pollutants results in increased abundance of Ozone] which affects the expression of CTR9 mRNA (PMID 35430440)
- [Air Pollutants results in increased abundance of Ozone] which affects the expression of CTRC mRNA (PMID 35430440)
- [Air Pollutants results in increased abundance of Ozone] which affects the expression of CTRL mRNA (PMID 35430440)
- [Air Pollutants results in increased abundance of Ozone] which affects the expression of CTSC mRNA (PMID 35430440)
- [Acrolein co-treated with methacrylaldehyde co-treated with alpha-pinene co-treated with Ozone] results in increased oxidation of CTSD mRNA (PMID 32699268)
- [Air Pollutants results in increased abundance of [Acrolein co-treated with methacrylaldehyde co-treated with alpha-pinene co-treated with Ozone]] which results in increased oxidation of CTSD mRNA (PMID 32699268)
- [Volatile Organic Compounds co-treated with Ozone] results in increased oxidation of CTSD mRNA (PMID 32699268)
- [Air Pollutants results in increased abundance of Ozone] which affects the expression of CTSK mRNA (PMID 35430440)
- [Air Pollutants results in increased abundance of Ozone] which affects the expression of CTSS mRNA (PMID 35430440)
- [Acrolein co-treated with methacrylaldehyde co-treated with alpha-pinene co-treated with Ozone] results in increased expression of CUEDC1 mRNA (PMID 32699268)
- [Acrolein co-treated with methacrylaldehyde co-treated with Ozone] results in increased expression of CUEDC1 mRNA (PMID 32845096)
- [Air Pollutants results in increased abundance of [Acrolein co-treated with methacrylaldehyde co-treated with alpha-pinene co-treated with Ozone]] which results in increased expression of CUEDC1 mRNA (PMID 32699268)
- [Air Pollutants results in increased abundance of Ozone] which affects the expression of CUEDC1 mRNA (PMID 35430440)
- [Volatile Organic Compounds co-treated with Ozone] results in increased expression of CUEDC1 mRNA (PMID 32699268)
- [Acrolein co-treated with methacrylaldehyde co-treated with Ozone] results in increased oxidation of CUL1 mRNA (PMID 32845096)
- [Air Pollutants results in increased abundance of Ozone] which affects the expression of CUL2 mRNA (PMID 35430440)
- [Acrolein co-treated with methacrylaldehyde co-treated with alpha-pinene co-treated with Ozone] results in increased oxidation of CUL3 mRNA (PMID 32699268)
- [Air Pollutants results in increased abundance of [Acrolein co-treated with methacrylaldehyde co-treated with alpha-pinene co-treated with Ozone]] which results in increased oxidation of CUL3 mRNA (PMID 32699268)
- [Volatile Organic Compounds co-treated with Ozone] results in increased oxidation of CUL3 mRNA (PMID 32699268)
- [Acrolein co-treated with methacrylaldehyde co-treated with alpha-pinene co-treated with Ozone] results in decreased expression of CUL4A mRNA (PMID 32699268)
- [Acrolein co-treated with methacrylaldehyde co-treated with Ozone] results in decreased expression of CUL4A mRNA (PMID 32845096)
- [Air Pollutants results in increased abundance of [Acrolein co-treated with methacrylaldehyde co-treated with alpha-pinene co-treated with Ozone]] which results in decreased expression of CUL4A mRNA (PMID 32699268)
- [Volatile Organic Compounds co-treated with Ozone] results in decreased expression of CUL4A mRNA (PMID 32699268)
- [Air Pollutants results in increased abundance of Ozone] which affects the expression of CUL9 mRNA (PMID 35430440)
- [Acrolein co-treated with methacrylaldehyde co-treated with alpha-pinene co-treated with Ozone] results in increased oxidation of CUX1 mRNA (PMID 32699268)
- [Air Pollutants results in increased abundance of [Acrolein co-treated with methacrylaldehyde co-treated with alpha-pinene co-treated with Ozone]] which results in increased oxidation of CUX1 mRNA (PMID 32699268)
- [Volatile Organic Compounds co-treated with Ozone] results in increased oxidation of CUX1 mRNA (PMID 32699268)
- [Air Pollutants results in increased abundance of Ozone] which affects the expression of CWC15 mRNA (PMID 35430440)
- [Air Pollutants results in increased abundance of Ozone] which affects the expression of CWC25 mRNA (PMID 35430440)
- [Aripiprazole co-treated with Ozone] results in increased expression of CX3CL1 mRNA (PMID 31476115)
- [Air Pollutants results in increased abundance of Ozone] which affects the expression of CX3CR1 mRNA (PMID 35430440)
- [Air Pollutants results in increased abundance of Ozone] which results in increased expression of CX3CR1 mRNA (PMID 26035830)
- [Aripiprazole co-treated with Ozone] results in increased expression of CXCL1 mRNA (PMID 31476115)
- [Aripiprazole co-treated with Ozone] results in increased expression of CXCL2 mRNA (PMID 31476115)
- [Aripiprazole co-treated with Ozone] results in increased expression of CXCL3 mRNA (PMID 31476115)
- [Aripiprazole co-treated with Ozone] results in increased expression of CXCL5 mRNA (PMID 31476115)
- 3-(4-methylphenylsulfonyl)-2-propenenitrile inhibits the reaction [[Air Pollutants results in increased abundance of Ozone] which results in increased secretion of CXCL8 protein] (PMID 21621609)
- [Acrolein co-treated with Formaldehyde co-treated with Ozone] results in increased expression of CXCL8 protein (PMID 16860297)
- AG 1879 inhibits the reaction [Ozone results in increased expression of CXCL8 protein] (PMID 25303742)
- [Air Pollutants results in increased abundance of Ozone] which results in increased expression of CXCL8 mRNA (PMID 22196529, 28046113)
- [Air Pollutants results in increased abundance of Ozone] which results in increased expression of CXCL8 protein (PMID 22196529)
